MNXR201844: reaction in the MetaNetX namespace

Reaction: 3'-dephospho-CoA (MNXM1104543) [side 1] + AMP (MNXM728294) [side 2] = 3'-dephospho-CoA (MNXM1104543) [side 2] + AMP (MNXM728294) [side 1]
Mass and charge balanced. Transport between compartments.
Compounds:
- 3'-dephospho-CoA (MNXM1104543; chebi:57328), C21H33N7O13P2S, charge -2, SMILES CC(C)(COP(=O)([O-])OP(=O)([O-])OC[C@H]1O[C@@H](N2C=NC3=C2N=CN=C3N)[C@H](O)[C@@H]1O)[C@@H](O)C(=O)NCCC(=O)NCCS
- AMP (MNXM728294; chebi:456215), C10H12N5O7P, charge -2, SMILES NC1=NC=NC2=C1N=CN2[C@@H]1O[C@H](COP(=O)([O-])[O-])[C@@H](O)[C@H]1O

The same reaction in each source database:
- Rhea 73099: 3'-dephospho-CoA(in) + AMP(out) = 3'-dephospho-CoA(out) + AMP(in)
